Compound: Mercuric chloride
KEGG compound C13377
Also called: Mercury(II) chloride

[Properties]
* Formula: HgCl2
* Exact mass: 271.9083
* Mol weight: 271.50

[Classification]
* Pesticides > Pesticides > Fungicides > Inorganic fungicides

[Comment]
* Same as: D01905

[Cross-references]
* CAS: 7487-94-7
* PubChem: 586121
* NIKKAJI: J3.741I
